WNT/Beta-Catenin Pathway in Soft Tissue Sarcomas: New Therapeutic Opportunities?
WNT/β-Catenin Pathway in Soft Tissue Sarcomas: New Therapeutic Opportunities?. Esther Martinez-Font, et al. Cancers (Basel). 2021 Nov;13(21):5521. PMC8583315, F3

WNT signaling pathway inhibitors. Scheme of the WNT signaling pathway showing the interaction site of each WNT inhibitor include in clinical trials.

Automatic matches of the figure's words to Homo sapiens gene names (unchecked): BCL9, DKK3, ROR1, PORCN, LRP6, LRP5, CTNNB1, APC, GSK3B, RNF43, ZNRF3, LGR4, LGR5
Automatic matches of the figure's words to Mus musculus gene names (unchecked): Bcl9, Dkk3, Ror1, Porcn, Lrp6, Lrp5, baf, Ctnnb1, Apc, Rnf43, Znrf3, Lgr4, Lgr5
